NSD2
Organism: Homo sapiens

Complexes listed under this subunit:
NSD2 x2 [PDB; PDB:7mdn, PDB:6ue6, PDB:9gbf, PDB:6xcg, PDB:7vln, PDB:5lsu, PDB:9exw, PDB:9exx]